# PRDM5 (PR/SET domain 5)

Organism: Homo sapiens
Source: CollecTRI
Content: signed transcription factor to target gene interactions collected from curated and text-mined resources

Targets with no sign in the literature, counted as activated by default (4):
- APC (APC regulator of Wnt signaling pathway): ExTRI; PMID 23873026
- GFI1 (growth factor independent 1 transcriptional repressor): ExTRI; PMID 17636019
- MGLL (monoglyceride lipase): ExTRI; PMID 23873026
- PRDM5 (PR/SET domain 5): ExTRI; PMID 22087297, 24395656
